Organism: Homo sapiens (Human)

Sub-pathway: L-citrulline from L-ornithine and carbamoyl phosphate
Step 1 of 1: Ornithine transcarbamylase, mitochondrial, gene OTC, UniProt P00480, EC 2.1.3.3
  L-citrulline + phosphate + H(+) => carbamoyl phosphate + L-ornithine [RHEA:19513] PMID:2556444, PMID:6372096, PMID:8112735
  Regulation: Negatively regulated by lysine acetylation.
  Location: Mitochondrion matrix
  Function: Catalyzes the second step of the urea cycle, the condensation of carbamoyl phosphate with L-ornithine to form L-citrulline (PubMed:2556444, PubMed:6372096, PubMed:8112735). The urea cycle ensures the detoxification of ammonia by converting it to urea for excretion (PubMed:2556444).
  Evidence for the pathway: experimental (PMID:2556444)

Sub-pathway: (N(omega)-L-arginino)succinate from L-aspartate and L-citrulline
Step 1 of 1: Argininosuccinate synthase, gene ASS1, UniProt P00966, EC 6.3.4.5
  L-citrulline + L-aspartate + ATP = 2-(N(omega)-L-arginino)succinate + AMP + diphosphate + H(+) [RHEA:10932] PMID:18473344, PMID:27287393, PMID:8792870
  Location: Cytoplasm, cytosol
  Function: One of the enzymes of the urea cycle, the metabolic pathway transforming neurotoxic amonia produced by protein catabolism into inocuous urea in the liver of ureotelic animals. Catalyzes the formation of arginosuccinate from aspartate, citrulline and ATP and together with ASL it is responsible for the biosynthesis of arginine in most body tissues.
  Evidence for the pathway: curator inference (PMID:18473344, PMID:27287393, PMID:8792870)

Sub-pathway: L-arginine and fumarate from (N(omega)-L-arginino)succinate
Step 1 of 1: Argininosuccinate lyase, gene ASL, UniProt P04424, EC 4.3.2.1
  2-(N(omega)-L-arginino)succinate <=> fumarate + L-arginine [RHEA:24020] PMID:11747432, PMID:11747433, PMID:2263616, PMID:9045711
  Regulation: Enzyme activity is regulated by acetylation.
  Evidence for the pathway: curator inference (PMID:11747433)

Sub-pathway: L-ornithine and urea from L-arginine
Step 1 of 1: Guanidino acid hydrolase, mitochondrial, gene AGMAT, UniProt Q9BSE5, EC 3.5.3.-, 3.5.3.1, 3.5.3.7, 3.5.3.17
  3-guanidinopropanoate + H2O => urea + beta-alanine [RHEA:16029] PMID:36543883
  4-guanidinobutanoate + H2O => urea + 4-aminobutanoate [RHEA:19501] PMID:36543883
  taurocyamine + H2O => urea + taurine [RHEA:75931] PMID:36543883
  L-arginine + H2O => urea + L-ornithine [RHEA:20569] PMID:36543883
  Cofactors: Mn(2+)
  Location: Mitochondrion
  Function: Hydrolyzes linear guanidino acids to form urea and the corresponding amines. Displays specificity for substrates having a negatively charged head group and short chains including taurocyamine, guanidino propanoic and butanoic acids. May protect cells by detoxifying potentially harmful amounts of guanidino acids. Metabolizes L-arginine with low efficiency.
  Evidence for the pathway: curator inference (PMID:36543883)
Step 1 of 1: Arginase-1, gene ARG1, UniProt P05089, EC 3.5.3.1
  L-arginine + H2O = urea + L-ornithine [RHEA:20569] PMID:16141327, PMID:17562323, PMID:21728378
  Cofactors: Mn(2+)
  Location: Cytoplasm, cytosol. Cytoplasmic granule
  Evidence for the pathway: curator inference (PMID:16141327)
Step 1 of 1: Arginase-2, mitochondrial, gene ARG2, UniProt P78540, EC 3.5.3.1
  L-arginine + H2O = urea + L-ornithine [RHEA:20569] PMID:12859189
  Cofactors: Mn(2+)
  Location: Mitochondrion
  Evidence for the pathway: by similarity

Pathway: urea cycle (nitrogen metabolism) in Homo sapiens (Human).
